A biochemical reaction

[Equation]
Chalcone <=> Flavanone

[Compounds]
  Flavanone (C00766, C15H12O2)
  Chalcone (C15589, C15H12O)

Name of this reaction: flavanone lyase (decyclizing)
KEGG reaction R07344

[Enzymes]
  chalcone isomerase (EC 5.5.1.6)

[Comment]
  Chalcone is 2'-hydroxylated (see, R02898)
  general reaction (see R02446, R06556, R07990 and R07995)
